MNXR143745: flavonol-3-O-glucoside glucosyltransferase

Reaction: UDP + H(+) + a flavonol 3-O beta-D-glucosyl-(1->2)-beta-D-glucoside = UDP-alpha-D-glucose + a flavonol-3-O-beta-D-glucoside
Mass and charge balanced.
Compounds:
- UDP (MNXM1102128; chebi:58223), C9H11N2O12P2, charge -3, SMILES O=C1C=CN([C@@H]2O[C@H](COP(=O)([O-])OP(=O)([O-])[O-])[C@@H](O)[C@H]2O)C(=O)N1
- H(+) (MNXM1; mnx:PROTON), H, charge 1, SMILES [H+]
- a flavonol 3-O beta-D-glucosyl-(1->2)-beta-D-glucoside (MNXM733246; metacycM:Flavonol-glucosyl-glucosides), C27H21O13*9, charge 0, SMILES [*]C1=C([*])C([*])=C(C2=C(O[C@@H]3O[C@H](CO)[C@@H](O)[C@H](O)[C@H]3O[C@@H]3O[C@H](CO)[C@@H](O)[C@H](O)[C@H]3O)C(=O)C3=C([*])C([*])=C([*])C([*])=C3O2)C([*])=C1[*]
- UDP-alpha-D-glucose (MNXM1364019; chebi:58885), C15H22N2O17P2, charge -2, SMILES O=C1C=CN([C@@H]2O[C@H](COP(=O)([O-])OP(=O)([O-])O[C@H]3O[C@H](CO)[C@@H](O)[C@H](O)[C@H]3O)[C@@H](O)[C@H]2O)C(=O)N1
- a flavonol-3-O-beta-D-glucoside (MNXM728227; metacycM:Flavonol-3-O-B-D-Glucosides), C21H11O8*9, charge 0, SMILES [*]C1=C([*])C([*])=C(C2=C(O[C@@H]3O[C@H](CO)[C@@H](O)[C@H](O)[C@H]3O)C(=O)C3=C([*])C([*])=C([*])C([*])=C3O2)C([*])=C1[*]
EC numbers: 2.4.1.239 (flavonol-3-O-glucoside glucosyltransferase)

The same reaction in each source database:
- MetaCyc 2.4.1.239-RXN: UDP-alpha-D-glucose + a flavonol-3-O-beta-D-glucoside => UDP + a flavonol 3-O beta-D-glucosyl-(1->2)-beta-D-glucoside + H+
